# AGTRAP
Organism: Homo sapiens
Protein name: Type-1 angiotensin II receptor-associated protein

Ligands in cell-cell communication lists:
- GDNF (Glial cell line-derived neurotrophic factor): listed by NicheNet v1; predicted
- HMGB1 (High mobility group protein B1): listed by NicheNet v1; predicted